MNXR134174: L-amino-acid oxidase

Reaction: S-adenosyl-L-homocysteine (MNXM1102167) + O2 (MNXM735438) + H2O (WATER) = 4-Thioadenosyl-2-oxobutyrate (MNXM166477) + NH4(+) (MNXM729302) + H2O2 (MNXM732620)
Not balanced or not checked.
Compounds:
- S-adenosyl-L-homocysteine (MNXM1102167; chebi:57856), C14H20N6O5S, charge 0, SMILES NC1=NC=NC2=C1N=CN2[C@@H]1O[C@H](CSCC[C@H]([NH3+])C(=O)[O-])[C@@H](O)[C@H]1O
- O2 (MNXM735438; chebi:15379), O2, charge 0, SMILES O=O
- H2O (WATER; mnx:WATER), H2O, charge 0, SMILES [H]O[H]
- 4-Thioadenosyl-2-oxobutyrate (MNXM166477; sabiorkM:24866)
- NH4(+) (MNXM729302; chebi:28938), H4N, charge 1, SMILES [H][N+]([H])([H])[H]
- H2O2 (MNXM732620; chebi:16240), H2O2, charge 0, SMILES [H]OO[H]
EC numbers: 1.4.3.2 (L-amino-acid oxidase)

The same reaction in each source database:
- SABIO-RK 9989: H2O + O2 + S-Adenosyl-L-homocysteine = NH3 + H2O2 + 4-Thioadenosyl-2-oxobutyrate
